Left side:
- (R)-malate [(R)-malate(2−)]: CHEBI:15588; formula C4H4O5, charge -2; SMILES O=C([O-])C[C@@H](O)C(=O)[O-]
- A [hydrogen acceptor]: CHEBI:13193; formula R, charge 0; SMILES *
Right side:
- oxaloacetate [oxaloacetate(2−)]: CHEBI:16452; formula C4H2O5, charge -2; SMILES O=C([O-])CC(=O)C(=O)[O-]
- AH2 [hydrogen donor]: CHEBI:17499; formula H2R, charge 0; SMILES [H]*[H]
Reaction SMILES (left to right): O=C([O-])C[C@@H](O)C(=O)[O-].*>>O=C([O-])CC(=O)C(=O)[O-].[H]*[H]
Status: approved, chemically balanced.

Enzymes curated in Swiss-Prot (7 proteins, 7 organisms):
- Homo sapiens (Human): D2HGDH, D-2-hydroxyglutarate dehydrogenase, mitochondrial (Q8N465; physiological direction left-to-right; experimental; PMID:33431826)
- Stutzerimonas stutzeri (strain A1501) (Pseudomonas stutzeri): d2hgdh, D-2-hydroxyglutarate dehydrogenase (A4VGK4; physiological direction left-to-right; experimental; PMID:28827360, PMID:30131334)
- Xanthomonas citri pv. viticola (strain LMG 965 / NCPPB 2475 / ICMP 3867 / CFBP 7660) (Xanthomonas campestris pv. viticola): XVT_549, D-2-hydroxyglutarate dehydrogenase (P0DV35; experimental; PMID:34555022)
- Bos taurus (Bovine): D2HGDH, D-2-hydroxyglutarate dehydrogenase, mitochondrial (Q1JPD3; physiological direction left-to-right; by similarity)
- Danio rerio (Zebrafish) (Brachydanio rerio): d2hgdh, D-2-hydroxyglutarate dehydrogenase, mitochondrial (A1L258; physiological direction left-to-right; by similarity)
- Mus musculus (Mouse): D2hgdh, D-2-hydroxyglutarate dehydrogenase, mitochondrial (Q8CIM3; physiological direction left-to-right; by similarity)
- Rattus norvegicus (Rat): D2hgdh, D-2-hydroxyglutarate dehydrogenase, mitochondrial (P84850; physiological direction left-to-right; by similarity)

Literature: PMID:33431826

These participants make up RHEA:67460: (R)-malate + A = oxaloacetate + AH2
General form of 1 reaction(s):
- (R)-2-hydroxyglutarate + oxaloacetate = (R)-malate + 2-oxoglutarate (RHEA:51612)
